Organism: Bacillus cereus ATCC 14579
Source: RegPrecise 3
Regulator type: Transcription factor
Regulation mode: repressor
Size: 4 genes in 2 operons
Method: comparative genomics reconstruction; positions are relative to the first gene's start codon

Regulated operons:
- BC2618. Site: ACCTGAAACGCTTTTCATAA at -114 (score 6.2). Genes: BC2618: Predicted hydrolase (HAD superfamily).
- BC0231-BC0232-BC0233. Site: ACAGGAAACGCGTTTCATAC at -105 (score 6.3). Genes: BC0231: Hypothetical protein; BC0232: Putative membrane protein; BC0233: Hypothetical protein.

Regulon: BC0230 regulon
Regulator family: LacI
Regulator locus tag: BC0230
Regulog: BC0230 - Bacillales
